Lipoteichoic acid biosynthesis: steps and enzymes across species

Class: Cell wall biogenesis. Curated in 103 organisms.

Members:
- D-alanyl carrier protein, 100 proteins
- D-alanine--D-alanyl carrier protein ligase (EC 6.2.1.54), 72 proteins: holo-[D-alanyl-carrier protein] + D-alanine + ATP = D-alanyl-[D-alanyl-carrier protein] + AMP + diphosphate
- Proton-coupled antiporter flippase LtaA, 13 proteins
- Lipoteichoic acid synthase (EC 2.7.8.-), 13 proteins
- Teichoic acid D-alanyltransferase (EC 2.3.1.-), 3 proteins
- Protein DltD, 3 proteins
- Lipoteichoic acid synthase 1 (EC 2.7.8.-), 1 protein
- Lipoteichoic acid synthase 2 (EC 2.7.8.-), 1 protein
- D-alanyl carrier protein 1, 1 protein
- D-alanyl carrier protein 2, 1 protein
- Choline-phosphate cytidylyltransferase (EC 2.7.7.15), 1 protein: phosphocholine + CTP + H(+) = CDP-choline + diphosphate
